Regulon: ScrR regulon
Organism: Burkholderia vietnamiensis G4
Source: RegPrecise 3
Regulator type: Transcription factor
Regulation mode: repressor
Size: 3 genes in 2 operons
Method: comparative genomics reconstruction; positions are relative to the first gene's start codon
Biological process: Sucrose utilization
Effector: Sucrose
Regulator family: LacI
Regulator locus tag: Bcep1808_4837
Regulog: ScrR - Burkholderia

Regulated operons:
Operon scrR
  Sites: TGTCCAAACCGGTTTGGATA at -129 (score 6.7); ATTTCAAACCGGTTTGGTCG at -107 (score 5.8)
  scrR (Bcep1808_4837): Sucrose utilization transcriptional regulator ScrR, LacI family
Operon sacB-scrB
  Sites: CGACCAAACCGGTTTGAAAT at -95 (score 5.8); TATCCAAACCGGTTTGGACA at -73 (score 6.7)
  sacB (Bcep1808_4836): Levansucrase (EC 2.4.1.10)
  scrB (Bcep1808_4835): Sucrose hydrolase (EC 3.2.1.26)
